Synonymous mutation in PI4KA impacts the transcription and translation process of gene expression
A synonymous mutation in PI4KA impacts the transcription and translation process of gene expression. Kaihui Zhang, et al. Front Immunol. 2022;13:987666. PMC9627211, F1

Schematic diagram for the role and mutations of PI4KA. (A) The pathway of phosphoinositide synthesis and degradation. Dashed arrows: in mammals only, phosphatidylinositol (PI), phosphatidylinositol-4-kinase (PI4K), messengers-diacylglycerol (DAG), inositol-1,4,5-triphosphate (IP3). (B) Schematic diagram of PI4KA interaction. (C) Schematic diagram of PI4KA domains and landscape of pathogenic variants. The putative PI4KA contains Src homology domain 3 (SH3; 81-132aa), proline-rich regions (PRR; 240-244aa and 266-276aa), nuclear localization signal (NLS; 980-984aa and 1473-1489aa), leucine zipper (LZ; 993-1021aa), helix–loop–helix (HLH; 1351-1364aa), lipid kinase unique domain (LKU; 1621-1689aa), Pleckstrin homology domain (PH; 1718-1851aa), and catalytic domain (Cat; 1848-2103aa). The 30 pathogenic variants of PI4KA reported are shown over the diagram, and the variant identified in this study is in red.
